NIPSNAP1 (Homo sapiens): relations recorded in Comparative Toxicogenomics Database
This database curates links between chemicals and genes. Its gene-to-gene pairs are inferred by rule, often only because both genes are linked to the same chemical, so the cited papers may not show a direct effect.

NIPSNAP1 has its expression controlled by FGF2 [PMID 37664457]; NOG [PMID 27188386].
NIPSNAP1 has its state changed by AQP7 [PMID 11972053, 32406909]; AQP9 [PMID 11972053, 19341753, 32406909]; AS3MT [PMID 28537708, 32406909]; CTSL [PMID 23968587, 32406909]; GSTO1 [PMID 16930657, 32406909]; PNP [PMID 12928150, 19248796, 32406909]; SLCO1B1 [PMID 16479312, 32406909].
NIPSNAP1 is affected by 5-aza-2'-deoxycytidine [PMID 17145863, 17908484]; Arsenic [PMID 21291286]; Bisphenol B [PMID 34186270]; CGP 52608 [PMID 28238834]; Copper [PMID 20971185]; N-methyl-4-phenylpyridinium [PMID 24806433]; Resveratrol [PMID 23557933]; acrylamide [PMID 32763439]; aflatoxin B1 [PMID 20106945]; all-trans-retinoic acid [PMID 15498508, 21934132]; aristolochic acid A [PMID 33212167]; arsenite(3-) [PMID 32406909]; benzo[a]pyrene [PMID 27901495, 32234424]; bisphenol A [PMID 30903817, 37567409]; bortezomib [PMID 20977926]; cadmium dichloride [PMID 24527689]; cisplatin [PMID 27392435]; cobalt dichloride [PMID 19320972, 19376846]; copper(II) sulfate [PMID 19549813]; cyclosporin A [PMID 20106945, 25562108]; dorsomorphin [PMID 27188386]; doxorubicin [PMID 29803840]; ivermectin [PMID 32959892]; mercury dichloride [PMID 27188386]; paracetamol [PMID 25704631, 29067470, 33387578].
NIPSNAP1 is affected by perfluorooctanoic acid [PMID 26879310]; sunitinib [PMID 31533062]; tamibarotene [PMID 15498508]; tetrahydropalmatine [PMID 20109541]; thapsigargin [PMID 22378314]; thimerosal [PMID 27188386]; trichostatin A [PMID 24935251, 26272509, 27188386]; tunicamycin [PMID 22378314]; urethane [PMID 28818685]; valproic acid [PMID 17292431, 23179753, 24935251, 25979313, 26272509, 27188386 and 2 more]; vorinostat [PMID 27188386].
NIPSNAP1 is in a complex with G3BP1; RORA.